Type: peptide

Targets:
V1A receptor [AVPR1A] (antagonist; pKi 8.5-8.6; human; PMID 8106369, 9322919)
V1B receptor [AVPR1B] (antagonist; pKi 6.1; human; PMID 9322919)
V2 receptor [AVPR2] (antagonist; pKi 5.7; human; PMID 9322919)

Ligand: [Phaa1,D-Tyr(Et)2,Val4,Lys6,Tyr-NH28,des-Gly9]AVP